Organism: Homo sapiens
Source: CORUM
Cell line: platelet
Purification: coimmunoprecipitation
Reference: PMID 10469124

Subunits (2):
- LAT (linker for activation of T cells): Linker for activation of T-cells family member 1
- PLCG2 (phospholipase C gamma 2): 1-phosphatidylinositol 4,5-bisphosphate phosphodiesterase gamma-2

Complex: PLC-gamma-2-LAT complex
Analyses done with GST-PLC-gamma-2SH2(C) fusion protein from resting and CRP (collagen-related peptide) stimulated platelets. PLC-gamma-2 associates directly with SLP-76 and LAT.
Functions: cell surface receptor protein tyrosine kinase signaling pathway; blood coagulation; phosphatidylinositol-mediated signaling
